Organism: Burkholderia cenocepacia (strain ATCC BAA-245 / DSM 16553 / LMG 16656 / NCTC 13227 / J2315 / CF5610) (Burkholderia cepacia (strain J2315))

Member: 2-dehydro-3-deoxyphosphooctonate aldolase, gene kdsA (BceJ2315_21430), UniProt B4EDA2, EC 2.5.1.55
  D-arabinose 5-phosphate + phosphoenolpyruvate + H2O = 3-deoxy-alpha-D-manno-2-octulosonate-8-phosphate + phosphate [RHEA:14053]
  Location: Cytoplasm
  Evidence for the pathway: by sequence model
Member: 3-deoxy-manno-octulosonate cytidylyltransferase, gene kdsB (BceJ2315_26990), UniProt B4E9G0, EC 2.7.7.38
  3-deoxy-alpha-D-manno-oct-2-ulosonate + CTP = CMP-3-deoxy-beta-D-manno-octulosonate + diphosphate [RHEA:23448]
  Location: Cytoplasm
  Function: Activates KDO (a required 8-carbon sugar) for incorporation into bacterial lipopolysaccharide in Gram-negative bacteria.
  Evidence for the pathway: by sequence model

Pathway: lipopolysaccharide biosynthesis (bacterial outer membrane biogenesis) in Burkholderia cenocepacia (strain ATCC BAA-245 / DSM 16553 / LMG 16656 / NCTC 13227 / J2315 / CF5610) (Burkholderia cepacia (strain J2315)).
